Receptor: Robo2
Organism: Mus musculus
Protein name: Roundabout homolog 2

Ligands in cell-cell communication lists:
Slit2 (Slit homolog 2 protein): listed by Baccin 2020, Cain 2020, CellChatDB v2, CellTalkDB, ConnectomeDB2025, LIANA mouse consensus, NicheNet v1, Skelly 2018; SLIT signalling; secreted signaling; inferred from the human pair; secreted ligand; curators' verdict: correct; PMID 10102268, 15768400, 25894826, 29317497
Slit3 (Slit homolog 3 protein): listed by Baccin 2020, Cain 2020, CellTalkDB, ConnectomeDB2025, LIANA mouse consensus, Skelly 2018; secreted ligand; curators' verdict: correct; PMID 30389141, 29504949, 11754167
Olfm2 (Noelin-2): listed by Baccin 2020, Cain 2020, LIANA mouse consensus, Skelly 2018; secreted ligand; curators' verdict: not expressed; PMID 16169070
Slit1 (Slit homolog 1 protein): listed by CellTalkDB, ConnectomeDB2025, LIANA mouse consensus; inferred from the human pair; PMID 15768400, 18562598, 30547091, 22981605
Robo1 (Roundabout homolog 1): listed by ConnectomeDB2025, NicheNet v1; inferred from the human pair; predicted; PMID 12504588
Robo2 (Roundabout homolog 2): listed by Baccin 2020, ConnectomeDB2025; inferred from the human pair; membrane ligand; curators' verdict: correct; PMID 12504588
Icam5 (Intercellular adhesion molecule 5): listed by NicheNet v1; predicted
Ntn1 (Netrin-1): listed by NicheNet v1; predicted
Ntn3 (Netrin-3): listed by NicheNet v1; predicted
Sdk1 (Protein sidekick-1): listed by NicheNet v1; predicted